Complex: SMN complex, U7 snRNA specific
Species: Homo sapiens
Database: CORUM
Description: The Lsm11 protein of the U7 snRNA specific SMN complex plays an important role in histone RNA 3' end processing.
Functions: RNA binding; nucleus; cytoplasm; RNA splicing; RNA biosynthetic process; protein-containing complex assembly
Disease: Spinal muscular atrophy (SMA)
Cell line: HeLa cells
Purification: coimmunoprecipitation
Reference: PMID 12975319

Subunits (7):
- SNRPB (small nuclear ribonucleoprotein polypeptides B and B1): Small nuclear ribonucleoprotein-associated proteins B and B'
- SNRPD3 (small nuclear ribonucleoprotein D3 polypeptide): Small nuclear ribonucleoprotein Sm D3
- SNRPG (small nuclear ribonucleoprotein polypeptide G): Small nuclear ribonucleoprotein G
- SNRPE (small nuclear ribonucleoprotein polypeptide E): Small nuclear ribonucleoprotein E
- LSM11 (LSM11, U7 small nuclear RNA associated): U7 snRNA-associated Sm-like protein LSm11
- SNRPF (small nuclear ribonucleoprotein polypeptide F): Small nuclear ribonucleoprotein F
- LSM10 (LSM10, U7 small nuclear RNA associated): U7 snRNA-associated Sm-like protein LSm10
